Reaction: S-adenosyl-3-(methylsulfanyl)propylamine:agmatine 3-aminopropyltransferase
KEGG reaction R10338

[Equation]
S-Adenosylmethioninamine + Agmatine <=> 5'-Methylthioadenosine + N1-(3-Aminopropyl)agmatine

[Compounds]
5'-Methylthioadenosine (C00170, C11H15N5O3S)
Agmatine (C00179, C5H14N4)
S-Adenosylmethioninamine (C01137, C14H23N6O3S)
N1-(3-Aminopropyl)agmatine (C20560, C8H21N5)

[Substrate-product pairs]
5'-Methylthioadenosine / S-Adenosylmethioninamine (RC00021)
Agmatine / N1-(3-Aminopropyl)agmatine (RC00053)

[Enzymes]
N1-aminopropylagmatine synthase (EC 2.5.1.104)

[Cross-references]
RHEA: 36490
